Data on one enzyme class from the literature (BRENDA)

Reaction and mechanism:
- ATP + H2O + capsular polysaccharide-[capsular polysaccharide-binding protein][side 1] = ADP + phosphate + capsular polysaccharide[side 2] + [capsular polysaccharide-binding protein][side 1] (mechanism of ATP hydrolysis and interaction of subunits); Escherichia coli [Nsahlai 2003]

Natural substrates and products:
- involved in switching on the induction of pectin catabolism, involved in growth on oligogalacturonides; Dickeya chrysanthemi, Dickeya chrysanthemi 3937 [Hugouvieux-Cotte-Pattat 2001]
- ATP + H2O + A-band polysaccharide/in -> ADP + phosphate + A-band polysaccharide/out; Pseudomonas aeruginosa [Rocchetta 1997]
- ATP + H2O + capsular polysaccharide/in -> ADP + phosphate + capsular polysaccharide/out; Escherichia coli, Klebsiella pneumoniae, Haemophilus influenzae, Neisseria meningitidis, Escherichia coli K5, Salmonella enterica subsp. enterica serovar Typhi [Pigeon 1997, Russo 1998, Bliss 1996, Pavelka 1994, Bronner 1994, Fath 1993, Frosch 1991, Paulsen 1997]

Substrates and products:
- ATP + H2O + oligogalacturonide/in -> ADP + phosphate + oligogalacturonide/out; Dickeya chrysanthemi, Dickeya chrysanthemi 3937 [Hugouvieux-Cotte-Pattat 2001]

Localisation:
- membrane (KpsT also appears in the outer membrane, detected by immunoblotting); Escherichia coli [Pavelka 1994]
- membrane (KpsT, ATP-binding component); Escherichia coli [Russo 1998, Bliss 1996, Pavelka 1994, Paulsen 1997]
- membrane (Wzm, integral); Pseudomonas aeruginosa [Rocchetta 1997]
- membrane (Wzt, peripheral); Pseudomonas aeruginosa [Rocchetta 1997]
- membrane (integral, KpsM and KpsT); Escherichia coli [Russo 1998]
- membrane (integral, VexB); Salmonella enterica subsp. enterica serovar Typhi [Paulsen 1997]
- membrane (intergral, BexB); Haemophilus influenzae [Paulsen 1997]
- membrane (intergral, CtrC); Neisseria meningitidis [Paulsen 1997]
- membrane (intergral, KpsM); Escherichia coli [Pigeon 1997, Paulsen 1997]
- membrane (membrane spanning, RfbA, as concluded from nucleotide sequence); Klebsiella pneumoniae [Bronner 1994]
- membrane (peripheral inner membrane protein KpsT detected by immunoblotting); Escherichia coli [Pavelka 1994]
- membrane (peripheral, ATP-binding protein BexA); Haemophilus influenzae [Paulsen 1997]
- membrane (peripheral, ATP-binding protein, CtrD); Haemophilus influenzae [Paulsen 1997]
- membrane (peripheral, ATP-binding protein, VexC); Salmonella enterica subsp. enterica serovar Typhi [Paulsen 1997]
- membrane (peripheral, KpsT); Escherichia coli [Bliss 1996, Pavelka 1994, Paulsen 1997]
- periplasm (KpsE); Escherichia coli [Russo 1998]

Variants:
- C163Y (no suppression of the dominant negative phenotype); Escherichia coli [Bliss 1996]
- E150G (still binds ATP); Escherichia coli [Bliss 1996]
- G84D (alters regions of the protein thought to interact with KpsM, suppression of the dominant negative phenotype); Escherichia coli [Bliss 1996]
- G93E (partially disrupts translocation of the capsule, suppression of the dominant negative phenotype); Escherichia coli [Pigeon 1997]
- H181Y (no suppression of the dominant negative phenotype); Escherichia coli [Bliss 1996]
- K44E (acapsular, strain RS240); Escherichia coli [Pavelka 1994]
- K44E (mutation disrupts ATP binding, suppression of the dominant negative phenotype); Escherichia coli [Bliss 1996]
- S126F (alters regions of the protein thought to interact with KpsM, suppression of the dominant negative phenotype); Escherichia coli [Bliss 1996]

Subunits:
- ABC transporter 1; Escherichia coli, Klebsiella pneumoniae [Pigeon 1997, Pavelka 1994, Bronner 1994, Fath 1993, Frosch 1991, Paulsen 1997]
- BexAB; Haemophilus influenzae [Fath 1993, Frosch 1991, Paulsen 1997]
- CtrCD; Neisseria meningitidis [Fath 1993, Frosch 1991, Paulsen 1997]
- KpsMT; Escherichia coli [Pigeon 1997, Pavelka 1994, Paulsen 1997]
- RfbAB; Klebsiella pneumoniae [Bronner 1994]
- VexBC; Salmonella enterica subsp. enterica serovar Typhi [Paulsen 1997]
- Wzmt; Pseudomonas aeruginosa [Rocchetta 1997]
- two component transporter requires the presence of a cytoplasmic-membrane-periplasmic auxiliary protein (MPA2) and an outer-membrane auxiliary (OMA); Haemophilus influenzae, Escherichia coli, Neisseria meningitidis [Paulsen 1997]
- x * TogM, integral membrane component, + x * TogN, integral membrane component, + x * TogA, ATP-binding subunit, + x * TogB, binding protein; Dickeya chrysanthemi [Hugouvieux-Cotte-Pattat 2001]

Molecular weight:
- 24600 Da (CtrD, nucleotide sequence); Neisseria meningitidis [Fath 1993, Frosch 1991]
- 24700 Da (BexA, nucleotide sequence); Haemophilus influenzae [Fath 1993]
- 25000 Da (KpsT, nucleotide sequence); Escherichia coli [Pigeon 1997, Bliss 1996]
- 27400 Da (RfbB, nucleotide sequence); Klebsiella pneumoniae [Bronner 1994]
- 29500 Da (Wzm, nucleotide sequence); Pseudomonas aeruginosa [Rocchetta 1997]
- 29800 Da (KpsM, nucleotide sequence); Escherichia coli [Pigeon 1997]
- 30000 Da (RfbA, nucleotide sequence); Klebsiella pneumoniae [Bronner 1994]
- 30100 Da (CtrC, nucleotide sequence); Neisseria meningitidis [Fath 1993, Frosch 1991]
- 30200 Da (BexA, nucleotide sequence); Haemophilus influenzae [Fath 1993]
- 30800 Da (RfbB, SDS-PAGE); Klebsiella pneumoniae [Bronner 1994]
- 47200 Da (Wzt, nucleotide sequence); Pseudomonas aeruginosa [Rocchetta 1997]

Cloning:
- rfb region; Klebsiella pneumoniae [Bronner 1994]

Purification:
- KpsT, the ATP-binding component of enzyme, recombinant protein; Escherichia coli [Nsahlai 2003]

Enzyme: EC 7.6.2.12: ABC-type capsular-polysaccharide transporter.
Protein:
- Escherichia coli, Haemophilus influenzae, Neisseria meningitidis, Pseudomonas aeruginosa, Salmonella enterica subsp. enterica serovar Typhi, Escherichia coli K1 [Pigeon 1997, Russo 1998, Bliss 1996, Pavelka 1994, Fath 1993, Frosch 1991, Rocchetta 1997, Paulsen 1997, Nsahlai 2003]
- and strain K1; Escherichia coli, Escherichia coli K5 [Fath 1993]
- serotype 01; Klebsiella pneumoniae [Bronner 1994]
- togA (Q93KB8); Dickeya chrysanthemi, Dickeya chrysanthemi 3937 [Hugouvieux-Cotte-Pattat 2001]
Names used:
- kpsT; Escherichia coli [Nsahlai 2003]
- TogMNAB; Dickeya chrysanthemi [Hugouvieux-Cotte-Pattat 2001]

References:
[Pigeon 1997] Pigeon, R.P.; Silver, R.P. Analysis of the G93E mutant allele of KpsM, the membrane component of an ATP transporter involved in polysialic acid translocation in Escherichia coli K1 (1997), FEMS Microbiol. Rev., 156, 217-222.
[Russo 1998] Russo, T.A.; Wenderoth, S.; Carlino, U.B.; Merrick, J.M.; Lesse, A.J. Identification, genomic organization, and analysis of the group III capsular polysaccharide genes kpsD, kpsM, kpsT, and kpsE from an extraintestinal isolate of Escherichia coli (CP9, O4/K54/H5) (1998), J. Bacteriol., 180, 338-349.
[Bliss 1996] Bliss, J.M.; Garon, C.F.; Silver, R.P. Polysialic acid export in Escherichia coli K1 the role of KpsT, the ATP-binding component of an ABC transporter, in chain translocation (1996), Glycobiology, 6, 445-452.
[Pavelka 1994] Pavelka, M.S., Jr.; Hayes, S.F.; Silver, R.P. Characterization of KpsT, the ATP-binding component of the ABC-transporter involved with the export of capsular polysialic acid in Escherichia coli K1 (1994), J. Biol. Chem., 269, 20149-20158.
[Bronner 1994] Bronner, D.; Clarke, B.R.; Whitfield, C. Identification of an ATP-binding cassette transport system required for translocation of lipopolysaccharide O-antigen side-chains across the cytoplasmic membrane of Klebsiella pneumoniae serotype O1 (1994), Mol. Microbiol., 14, 505-519.
[Fath 1993] Fath, M.J.; Kolter, R. ABC transporters: bacterial exporters (1993), Microbiol. Rev., 57, 995-1017.
[Frosch 1991] Frosch, M.; Edwards, U.; Bousset, K.; Krausse, B.; Weisgerber, C. Evidence for a common molecular origin of the capsule gene loci in gram-negative bacteria expressing group II capsular polysaccharides (1991), Mol. Microbiol., 5, 1251-1263.
[Rocchetta 1997] Rocchetta, H.L.; Lam, J.S. Identification and functional characterization of an ABC transport system involved in polysaccharide export of A-band lipopolysaccharide in Pseudomonas aeruginosa (1997), J. Bacteriol., 179, 4713-4724.
[Paulsen 1997] Paulsen, I.T.; Beness, A.M.; Saier, M.H., Jr. Computer-based analyses of the protein constituents of transport systems catalysing export of complex carbohydrates in bacteria (1997), Microbiology, 143, 2685-2699.
[Nsahlai 2003] Nsahlai, C.J.; Silver, R.P. Purification and characterization of KpsT, the ATP-binding component of the ABC-capsule exporter of Escherichia coli K1 (2003), FEMS Microbiol. Lett., 224, 113-118.
[Hugouvieux-Cotte-Pattat 2001] Hugouvieux-Cotte-Pattat, N.; Blot, N.; Reverchon, S. Identification of TogMNAB, an ABC transporter which mediates the uptake of pectic oligomers in Erwinia chrysanthemi 3937 (2001), Mol. Microbiol., 41, 1113-1123.